Curated chemical-gene interactions, Comparative Toxicogenomics Database
Organism: Mus musculus

The compound results in increased expression of mRNA:
- Cyp24a1, Cyp27b1, Fgf23 (PMID 16123154)

The compound affects the expression of mRNA:
- Cyp1a1 (PMID 12865326)

The compound affects the activity of protein:
- Cyp27b1 (PMID 12865326)

The compound affects the expression of protein:
- Fgf23 (PMID 15869926)

The compound results in increased expression of protein:
- Fgf23 (PMID 15998839)

Interactions in context:
- [the compound co-treated with 1-(4-(6-bromobenzo(1,3)dioxol-5-yl)-3a,4,5,9b-tetrahydro-3H-cyclopenta(c)quinolin-8-yl)ethanone] inhibits the reaction [Cisplatin results in increased expression of COL3A1 protein] (PMID 38795875)
- 2-(4-(2-carboxyethyl)phenethylamino)-5'-N-ethylcarboxamidoadenosine inhibits the reaction [[the compound co-treated with Cisplatin] results in increased expression of EDN1 protein] (PMID 39332792)
- [the compound co-treated with Cisplatin] results in increased expression of EDN1 protein (PMID 39332792)
- 2-(4-(2-carboxyethyl)phenethylamino)-5'-N-ethylcarboxamidoadenosine inhibits the reaction [[the compound co-treated with Cisplatin] results in increased expression of EDNRA protein] (PMID 39332792)
- [the compound co-treated with Cisplatin] results in increased expression of EDNRA protein (PMID 39332792)
- [the compound co-treated with Cisplatin co-treated with 2-(4-(2-carboxyethyl)phenethylamino)-5'-N-ethylcarboxamidoadenosine] results in increased expression of EDNRB protein (PMID 39332792)
- PHEX protein affects the reaction [the compound results in increased expression of FGF23 protein] (PMID 16123154)
- SLC34A1 protein affects the reaction [the compound results in increased expression of FGF23 protein] (PMID 16123154)
- 2-(4-(2-carboxyethyl)phenethylamino)-5'-N-ethylcarboxamidoadenosine inhibits the reaction [[the compound co-treated with Cisplatin] results in increased expression of HAVCR1 protein] (PMID 39332792)
- [the compound co-treated with Cisplatin] results in increased expression of HAVCR1 protein (PMID 39332792)
- [the compound co-treated with 1-(4-(6-bromobenzo(1,3)dioxol-5-yl)-3a,4,5,9b-tetrahydro-3H-cyclopenta(c)quinolin-8-yl)ethanone] inhibits the reaction [Cisplatin results in decreased expression of NFE2L2 protein] (PMID 38795875)
- [the compound co-treated with 1-(4-(6-bromobenzo(1,3)dioxol-5-yl)-3a,4,5,9b-tetrahydro-3H-cyclopenta(c)quinolin-8-yl)ethanone] inhibits the reaction [Cisplatin results in increased expression of NLRP3 protein] (PMID 38795875)
- 2-(4-(2-carboxyethyl)phenethylamino)-5'-N-ethylcarboxamidoadenosine inhibits the reaction [[the compound co-treated with Cisplatin] results in increased expression of NOS2 protein] (PMID 39332792)
- [the compound co-treated with Cisplatin] results in increased expression of NOS2 protein (PMID 39332792)
- 2-(4-(2-carboxyethyl)phenethylamino)-5'-N-ethylcarboxamidoadenosine inhibits the reaction [[the compound co-treated with Cisplatin] results in decreased expression of NOS3 protein] (PMID 39332792)
- [the compound co-treated with Cisplatin] results in decreased expression of NOS3 protein (PMID 39332792)
- [the compound co-treated with 1-(4-(6-bromobenzo(1,3)dioxol-5-yl)-3a,4,5,9b-tetrahydro-3H-cyclopenta(c)quinolin-8-yl)ethanone] inhibits the reaction [Cisplatin results in increased expression of RELA protein] (PMID 38795875)
- 2-(4-(2-carboxyethyl)phenethylamino)-5'-N-ethylcarboxamidoadenosine inhibits the reaction [[the compound co-treated with Cisplatin] results in increased expression of TGFB1 protein] (PMID 39332792)
- [the compound co-treated with Cisplatin] results in increased expression of TGFB1 protein (PMID 39332792)
- 2-(4-(2-carboxyethyl)phenethylamino)-5'-N-ethylcarboxamidoadenosine inhibits the reaction [[the compound co-treated with Cisplatin] results in increased expression of TNF protein] (PMID 39332792)
- [the compound co-treated with 1-(4-(6-bromobenzo(1,3)dioxol-5-yl)-3a,4,5,9b-tetrahydro-3H-cyclopenta(c)quinolin-8-yl)ethanone] inhibits the reaction [Cisplatin results in increased expression of TNF protein] (PMID 38795875)
- [the compound co-treated with Cisplatin] results in increased expression of TNF protein (PMID 39332792)

Effects on cell and tissue processes:
- [1-(4-(6-bromobenzo(1,3)dioxol-5-yl)-3a,4,5,9b-tetrahydro-3H-cyclopenta(c)quinolin-8-yl)ethanone co-treated with the compound] inhibits the reaction [Cisplatin results in increased collagen fibril organization], in Kidney (PMID 38795875)
- 2-(4-(2-carboxyethyl)phenethylamino)-5'-N-ethylcarboxamidoadenosine inhibits the reaction [[the compound co-treated with Cisplatin] results in increased collagen fibril organization], in Kidney Cortex (PMID 39332792)
- 2-(4-(2-carboxyethyl)phenethylamino)-5'-N-ethylcarboxamidoadenosine inhibits the reaction [[the compound co-treated with Cisplatin] results in increased collagen fibril organization], in Kidney Medulla (PMID 39332792)
- [the compound co-treated with Cisplatin] results in increased collagen fibril organization, in Kidney Cortex (PMID 39332792)
- [the compound co-treated with Cisplatin] results in increased collagen fibril organization, in Kidney Medulla (PMID 39332792)
- 2-(4-(2-carboxyethyl)phenethylamino)-5'-N-ethylcarboxamidoadenosine inhibits the reaction [[[the compound co-treated with Cisplatin] affects creatinine metabolic process] which results in increased abundance of Creatinine], in Serum (PMID 39332792)
- [the compound co-treated with 1-(4-(6-bromobenzo(1,3)dioxol-5-yl)-3a,4,5,9b-tetrahydro-3H-cyclopenta(c)quinolin-8-yl)ethanone] inhibits the reaction [[Cisplatin affects creatinine metabolic process] which results in increased abundance of Creatinine], in Serum (PMID 38795875)
- [the compound co-treated with Cisplatin] affects creatinine metabolic process, in Serum (PMID 39332792)
- [[the compound co-treated with Cisplatin] affects creatinine metabolic process] which results in increased abundance of Creatinine, in Serum (PMID 39332792)
- 2-(4-(2-carboxyethyl)phenethylamino)-5'-N-ethylcarboxamidoadenosine inhibits the reaction [[the compound co-treated with Cisplatin] results in increased leukocyte migration involved in inflammatory response], in Kidney (PMID 39332792)
- [the compound co-treated with Cisplatin] results in increased leukocyte migration involved in inflammatory response, in Kidney (PMID 39332792)
- [1-(4-(6-bromobenzo(1,3)dioxol-5-yl)-3a,4,5,9b-tetrahydro-3H-cyclopenta(c)quinolin-8-yl)ethanone co-treated with the compound] inhibits the reaction [[Cisplatin results in increased lipid oxidation] which results in increased abundance of Malondialdehyde], in Kidney (PMID 38795875)
- 2-(4-(2-carboxyethyl)phenethylamino)-5'-N-ethylcarboxamidoadenosine inhibits the reaction [[[the compound co-treated with Cisplatin] affects lipid oxidation] which results in increased abundance of Malondialdehyde], in Kidney (PMID 39332792)
- [the compound co-treated with Cisplatin] affects lipid oxidation, in Kidney (PMID 39332792)
- [[the compound co-treated with Cisplatin] affects lipid oxidation] which results in increased abundance of Malondialdehyde, in Kidney (PMID 39332792)
- 2-(4-(2-carboxyethyl)phenethylamino)-5'-N-ethylcarboxamidoadenosine inhibits the reaction [[[the compound co-treated with Cisplatin] affects nitric oxide metabolic process] which results in decreased abundance of Nitric Oxide], in Kidney (PMID 39332792)
- [the compound co-treated with Cisplatin] affects nitric oxide metabolic process, in Kidney (PMID 39332792)
- [[the compound co-treated with Cisplatin] affects nitric oxide metabolic process] which results in decreased abundance of Nitric Oxide, in Kidney (PMID 39332792)

Compound: Phosphorus, Dietary (MeSH D016226)
